Caption: Negative feedback inhibition of HER3. A. The HER2-HER3 dimer potently activates both the PI3K-AKT and MAPK pathways, both of which result in inhibition of HER3 transcription. Activation of PI3K by phosphorylated (P) HER3 results in the PI3K-mediated conversion of PIP2 to PIP3. The production of PIP3 recruits AKT to the extracellular membrane where it can become phosphorylated by mTORC2 as well as PDK1. Phosphorylated AKT can then inhibit the FOXO family of transcription factors that activate RTK gene expression. Signaling through the MAPK pathway begins with RTK-mediated activation of RAS which signals downstream to RAF, MEK and eventually, MAPK. Specifically in the context of mutant V600E BRAF expression in thyroid cancer, it has been shown that MAPK signaling can negatively regulate transcription of HER3. B. Inhibition of the PI3K-AKT pathways, with either PI3K, AKT or mTOR inhibitors, as well as inhibition of the MAPK pathway with vemurafinib (BRAF V600E inhibitor) has been shown to result in transcriptional upregulation of HER3, eventually leading to reactivation of its downstream targets.
Paper: Molecular Pathways: HER3 targeted therapy. Kinisha Gala, et al. Clin Cancer Res. ;20(6):1410-1416. PMC3977203, F1
Pathway figure: Negative feedback inhibition of HER3
